Pathway: D-alanine biosynthesis
Organism: Listeria monocytogenes serotype 4b (strain F2365)

Class: Amino-acid biosynthesis

Sub-pathway: D-alanine from L-alanine
Step 1 of 1: Alanine racemase, gene alr (LMOf2365_0905), UniProt Q721S9, EC 5.1.1.1
  L-alanine = D-alanine [RHEA:20249]
  Cofactors: pyridoxal 5'-phosphate
  Function: Catalyzes the interconversion of L-alanine and D-alanine. May also act on other amino acids.
  Evidence for the pathway: by sequence model
